L-valine biosynthesis in Psychromonas ingrahamii (strain DSM 17664 / CCUG 51855 / 37)

Class: Amino-acid biosynthesis

Sub-pathway: L-valine from pyruvate
Step 3 of 4: Dihydroxy-acid dehydratase, gene ilvD (Ping_0346), UniProt A1SRU7, EC 4.2.1.9
  (2R)-2,3-dihydroxy-3-methylbutanoate => 3-methyl-2-oxobutanoate + H2O [RHEA:24809]
  (2R,3R)-2,3-dihydroxy-3-methylpentanoate => (S)-3-methyl-2-oxopentanoate + H2O [RHEA:27694]
  Cofactors: [2Fe-2S] cluster, Mg(2+)
  Function: Functions in the biosynthesis of branched-chain amino acids. Catalyzes the dehydration of (2R,3R)-2,3-dihydroxy-3-methylpentanoate (2,3-dihydroxy-3-methylvalerate) into 2-oxo-3-methylpentanoate (2-oxo-3-methylvalerate) and of (2R)-2,3-dihydroxy-3-methylbutanoate (2,3-dihydroxyisovalerate) into 2-oxo-3-methylbutanoate (2-oxoisovalerate), the penultimate precursor to L-isoleucine and L-valine, respectively.
  Evidence for the pathway: by sequence model
